Type: synthetic organic

Targets:
1. Thyroid hormone receptor-α [THRA] (agonist, selective; pKd 9.4; human; PMID 2158622)
2. Thyroid hormone receptor-β [THRB] (agonist, selective; pKd 10.2; human; PMID 269396, 9653548)

Ligand: sobetirome